Organism: Homo sapiens
Source: DisGeNet, disease

Members (8):
1. DONSON, HAPLN1, ORC1, PLK4, SIN3A, TG, TRAIP, WNT4

Category: Dwarfism